8-chloroquinolin-2(1H)-one (cpd34321) in ModelSEED biochemistry

formula C9H6ClNO, charge 0, mass 179.605; SMILES O=c1ccc2cccc(Cl)c2[nH]1; InChIKey JNXUGJMCFLONJN-UHFFFAOYSA-N

Synonyms: 8-chloro-2-quinolone

MetaCyc CPD-15140; ChEBI 48990

Formed in:
- H2O + Acceptor + 8-choloroquinoline <=> Donor-H2 + 8-chloroquinolin-2(1H)-one (rxn46968)
- H2O + Sulfur-Acceptors + 8-choloroquinoline <=> 2 H+ + Donor-H2 + 8-chloroquinolin-2(1H)-one (rxn49724)